Smoothened (SMO) activation by cholesterol triggers a signaling that promotes (1) GLI3 transcription activator activity via phosphorylation of GLI3 by DYRK2 and (2) inhibits the smoothened signaling inhibitor GPR161 (Human).
GO-CAM causal activity model. Organism: Homo sapiens.

Activities in causal order:
1. G protein-coupled receptor activity, enabled by SMO [PMID 31168089]
   input: GNAI1 [PMID 31168089]
   occurs in: non-motile cilium membrane [PMID 22072986]
   part of: smoothened signaling pathway [PMID 31168089]
   small-molecule activator (+): cholesterol
   directly positively regulates (+) step 2 (GNAI1 G protein activity) [PMID 31168089]
   indirectly negatively regulates (-) step 7 (GPR161 G protein-coupled receptor activity) [PMID 31168089]
   indirectly positively regulates (+) step 4 (DYRK2 protein serine/threonine kinase activity) [PMID 31168089]
2. G protein activity, enabled by GNAI1 [PMID 33762731]
   occurs in: cytoplasmic side of plasma membrane [PMID 12135370]
   part of: adenylate cyclase-inhibiting G protein-coupled receptor signaling pathway [PMID 34239069]
   directly negatively regulates (-) step 3 (ADCY3 adenylate cyclase activity) [PMID 33762731]
3. adenylate cyclase activity, enabled by ADCY3 [GO_REF:0000024]
   occurs in: non-motile cilium membrane [PMID 29311635]
   output: 3',5'-cyclic AMP [GO_REF:0000024]
   part of: adenylate cyclase-activating G protein-coupled receptor signaling pathway [GO_REF:0000024]
4. protein serine/threonine kinase activity, enabled by DYRK2 [PMID 38968120]
   input: GLI3 [PMID 38968120]
   part of: positive regulation of smoothened signaling pathway [PMID 38968120]
   directly negatively regulates (-) step 5 (SUFU protein sequestering activity) [PMID 35831023]
5. protein sequestering activity, enabled by SUFU [PMID 38968120]
   input: GLI3 [PMID 38968120]
   occurs in: cytoplasm [PMID 10559945]
   part of: negative regulation of smoothened signaling pathway [PMID 38968120]
   directly negatively regulates (-) step 6 (GLI3 DNA-binding transcription activator activity, RNA polymerase II-specific) [PMID 38968120]
6. DNA-binding transcription activator activity, RNA polymerase II-specific, enabled by GLI3 [PMID 10075717]
   occurs in: nucleus [PMID 38968120]
   part of: smoothened signaling pathway [PMID 10075717]
7. G protein-coupled receptor activity, enabled by GPR161 [PMID 38326651]
   input: GNAS [PMID 38326651]
   occurs in: non-motile cilium membrane [PMID 40384633]
   part of: adenylate cyclase-activating G protein-coupled receptor signaling pathway (part of negative regulation of smoothened signaling pathway) [PMID 38326651]
8. protein sequestering activity, enabled by SMO [PMID 39138140]
   input: PRKACA [PMID 39138140]
   occurs in: non-motile cilium membrane [PMID 22072986]
   part of: smoothened signaling pathway [PMID 39138140]
   directly negatively regulates (-) step 9 (PRKACA cAMP-dependent protein kinase activity) [PMID 39138140]
9. cAMP-dependent protein kinase activity, enabled by PRKACA [PMID 16705181]
   part of: negative regulation of smoothened signaling pathway [PMID 16705181]
   small-molecule activator (+): 3',5'-cyclic AMP

Gene products: ADCY3, DYRK2, GLI3, GNAI1, GNAS, GPR161, PRKACA, SMO, SUFU